Relations of Homo sapiens CACNB2 in HumanCyc, through Pathway Commons
Pathway Commons derived these pairs by rule from the database's reactions. Any PMIDs belong to those reactions, and may not test the pair.

CACNB2 catalyses a step that follows the step catalysed by SLC24A1 [PMID 1309948, 2457808, 2844759, 5961668, 6218823, 8107964 and 56 more]; SLC8A3 [PMID 1309948, 1374913, 2457808, 2844759, 5961668, 6218823 and 68 more].
CACNB2 catalyses a step that precedes the step catalysed by SLC24A1 [PMID 1309948, 2457808, 2844759, 5961668, 6218823, 8107964 and 56 more]; SLC8A3 [PMID 1309948, 1374913, 2457808, 2844759, 5961668, 6218823 and 54 more].
CACNB2 controls transport of the chemical calcium(2+) [PMID 1309948, 2457808, 2844759, 5961668, 6218823, 7641683 and 63 more].